# Deleted entry
EC 1.4.3.9
Class: Oxidoreductases > Acting on the CH-NH2 group of donors > With oxygen as acceptor

Comment
  Deleted entry: tyramine oxidase. Now included with EC 1.4.3.4 amine oxidase (flavin-containing)

History
  EC 1.4.3.9 created 1972, deleted 1984
